# NHLH1
Type: protein
Organism: Homo sapiens
Identifier: Q02575
Protein name: Helix-loop-helix protein 1

Curated causal relations that act on it:
1. NEUROG3 (Neurogenin-3) increases the expression of NHLH1 by transcriptional regulation (indirect).
  Evidence (PMID 19028584; Homo sapiens): Ngn3 overexpression altered the expression of a number of regulatory genes, including ash1, ath3, ath5, chx10, neuroD, ngn1, ngn2, and NSCL1. Early gene ngn1 was induced, but ash1, ngn2, ath3, and chx10, whose expressions persist through later phases of neurogenesis, were down-regulated. Ngn3 overexpression increased the NSCL1-expressing domain corresponding to young ganglion cells